Drug: Levonadifloxacin (INN)
KEGG drug D11933

[Properties]
- Formula: C19H21FN2O4
- Exact mass: 360.1485
- Mol weight: 360.38

[Efficacy]
- Antibacterial, Nucleic acid biosynthesis inhibitor

[Targets]
- DNA gyrase

[Class]
- Antibacterial
- DG01550  Quinolone
- DG01549  Fluoroquinolone

[Classification]
- Anatomical Therapeutic Chemical (ATC) classification > J ANTIINFECTIVES FOR SYSTEMIC USE > J01 ANTIBACTERIALS FOR SYSTEMIC USE > J01M QUINOLONE ANTIBACTERIALS > J01MA Fluoroquinolones > J01MA24 Levonadifloxacin
- Drug groups > Antibacterial > DG01550  Quinolone > DG01549  Fluoroquinolone
- Antimicrobials > Antibacterials > Nucleic acid synthesis inhibitor > Fluoroquinolone

[Comment]
- Fluoroquinolones
- ATC code: J01MA24

[Cross-references]
- CAS: 154357-42-3
- PubChem: 497620346
